Free and protein-bound methionine residues are easily oxidized to methionine sulfoxides by various reactive oxygen species. However, the oxidized methionines can be reduced back to methionine by repair enzymes, the methionine sulfoxide reductases (Msrs). Two distinct families of these enzymes, MsrA and MsrB, have evolved for stereospecific reduction of methionine sulfoxide residues in proteins (Kim, et al., 2008). MsrA is specific for the reduction of the S-form of methionine sulfoxide, whereas MsrB is specific for the R-form. Msrs are present in most organisms in all three domains of life, but are absent in some hyperthermophiles, parasites, and organisms with minimal genomes. They have been even found in anaerobic bacteria, where their presence may be due to the role in protein repair and antioxidant defense when transiently exposed to oxygen (Kim et al., 2008). Msrs play a pivotal role in the repair of oxidatively damaged proteins and defend cells from oxidative stress. Therefore, these proteins are viewed as protein repair and antioxidant enzymes. These enzymes have been implicated in regulation of physiological and pathological processes such as aging and neurodegenerative diseases.

These are the curators' notes on the SEED subsystem Peptide methionine sulfoxide reductase.